A human signalling or metabolic network element (an asterisk marks a variant)

Definition
(CCNE*+CDK2) -> RB1 // E2F

Steps
Step 1: (CCNE*+CDK2) (CCNE1*+CDK2) acts upstream of RB1.
Step 2: RB1 has lost its interaction with E2F (E2F1, E2F2, E2F3).

Variants
  898v1 (CCNE*)  CCNE amplification

Genes
  CCNE1; cyclin E1 (GeneID 898)
  CDK2; cyclin dependent kinase 2 (GeneID 1017)
  RB1; RB transcriptional corepressor 1 (GeneID 5925)
  E2F1; E2F transcription factor 1 (GeneID 1869)
  E2F2; E2F transcription factor 2 (GeneID 1870)
  E2F3; E2F transcription factor 3 (GeneID 1871)

The network described above: Amplified CCNE to cell cycle G1/S
KEGG network element N00255, Homo sapiens
Type: Variant

Network maps
  Gastric cancer (nt06261)
  Cell cycle (cancer) (nt06230)

Pathways
  Gastric cancer (hsa05226)

Diseases
  Gastric cancer (H00018)

References
  Akama Y et al. Frequent amplification of the cyclin E gene in human gastric carcinomas. Jpn J Cancer Res 86:617-21 (1995) PMID:7559076
